Organism: Mycobacterium avium 104
Source: RegPrecise 3
Regulator type: RNA regulatory element
Size: 3 genes in 1 operons
Method: comparative genomics reconstruction; positions are relative to the first gene's start codon

Regulated operons:
- metY-metX-MAV_4317. Element: GTCATGAGCGCCAGC... at -287 (score 103.8). Genes: metY (MAV_4315): O-acetylhomoserine sulfhydrylase (EC 2.5.1.49) / O-succinylhomoserine sulfhydrylase (EC 2.5.1.48); metX (MAV_4316): Homoserine O-acetyltransferase (EC 2.3.1.31); MAV_4317: Methyltransferase (EC 2.1.1.-).

Regulon: SAM-IV regulon
Biological process: Sulfur metabolism
Effector: S-adenosylmethionine
Regulator family: RF00634
Regulog: SAM-IV - Mycobacteriaceae
